Organism: Homo sapiens
Type: enzyme
EC: 2.4.1.244
Location: Single-pass type II membrane protein; Golgi apparatus; Golgi stack membrane
General function: Involved in transferase activity, transferring hexosyl groups
Specific function: Transfers N-acetylgalactosamine (GalNAc) from UDP-GalNAc to N-acetylglucosamine-beta-benzyl with a beta-1,4-linkage to form N,N'-diacetyllactosediamine, GalNAc-beta-1,4-GlcNAc structures in N-linked glycans and probably O-linked glycans. Mediates the N,N'-diacetyllactosediamine formation on gastric mucosa.
Domains: CHGN (PF05679), PA14 (PF07691)

## Reactions
UDP-N-acetyl-alpha-D-galactosamine + N-acetyl-beta-D-glucosaminyl group = Uridine 5'-diphosphate + N-acetyl-beta-D-galactosaminyl-(1->4)-N-acetyl-beta-D-glucosaminyl group (experimental data)
UDP-N-acetyl-D-galactosamine+ = UDP+ (experimental data; R07610)
UDP-N-acetyl-D-galactosamine+ = UDP+ (experimental data; R07611)

## Associated metabolites
Chondroitin; Uridine diphosphate-N-acetylgalactosamine; N-Acetylgalactosamine; UDP-N-acetyl-alpha-D-galactosamine; Uridine 5'-diphosphate

## Gene Ontology
Cellular component: Golgi cisterna membrane; integral to membrane
Component: cell part; membrane; organelle membrane; golgi membrane; golgi cisterna membrane
Function: transferase activity; catalytic activity; transferase activity, transferring glycosyl groups; transferase activity, transferring hexosyl groups
Molecular function: acetylgalactosaminyltransferase activity; N-acetyl-beta-glucosaminyl-glycoprotein 4-beta-N-acetylgalactosaminyltransferase activity

## References
PMID 14702039, PMID 16541075, PMID 12966086, PMID 16728562

Protein: Beta-1,4-N-acetylgalactosaminyltransferase 3 (gene B4GALNT3, UniProt Q6L9W6, HMDBP09151, locus 12p13.33); also called Beta-1,4-N-acetylgalactosaminyltransferase III, Beta4GalNAc-T3, Beta4GalNAcT3, NGalNAc-T2, B4GalNAcT3, N-acetyl-beta-glucosaminyl-glycoprotein 4-beta-N-acetylgalactosaminyltransferase 2